UDP-N-acetyl-alpha-D-glucosamine biosynthesis in Mus musculus (Mouse)

Class: Nucleotide-sugar biosynthesis

Sub-pathway: N-acetyl-alpha-D-glucosamine 1-phosphate from alpha-D-glucosamine 6-phosphate (route I)
Step 1 of 2: Glucosamine 6-phosphate N-acetyltransferase, gene Gnpnat1, UniProt Q9JK38, EC 2.3.1.4
  D-glucosamine 6-phosphate + acetyl-CoA = N-acetyl-D-glucosamine 6-phosphate + CoA + H(+) [RHEA:10292]
  Location: Golgi apparatus membrane; Peripheral membrane protein. Endosome membrane; Peripheral membrane protein
Step 2 of 2: Phosphoacetylglucosamine mutase, gene Pgm3, UniProt Q9CYR6, EC 5.4.2.3
  N-acetyl-alpha-D-glucosamine 1-phosphate = N-acetyl-D-glucosamine 6-phosphate [RHEA:23804]
  Cofactors: Mg(2+)
  Evidence for the pathway: by similarity

Sub-pathway: UDP-N-acetyl-alpha-D-glucosamine from N-acetyl-alpha-D-glucosamine 1-phosphate
Step 1 of 1: UDP-N-acetylhexosamine pyrophosphorylase, gene Uap1, UniProt Q91YN5, EC 2.7.4.-, 2.7.7.83, 2.7.7.23
  N-acetyl-alpha-D-galactosamine 1-phosphate + UTP + H(+) => UDP-N-acetyl-alpha-D-galactosamine + diphosphate [RHEA:34363]
  N-acetyl-alpha-D-glucosamine 1-phosphate + UTP + H(+) => UDP-N-acetyl-alpha-D-glucosamine + diphosphate [RHEA:13509]
  5-diphospho-1D-myo-inositol 1,2,3,4,6-pentakisphosphate + O-phospho-L-seryl-[protein] => O-diphospho-L-seryl-[protein] + 1D-myo-inositol hexakisphosphate [RHEA:64104]
  Location: Cytoplasm, cytosol
  Evidence for the pathway: by similarity

Sub-pathway: alpha-D-glucosamine 6-phosphate from D-fructose 6-phosphate
Step 1 of 1: Glutamine--fructose-6-phosphate aminotransferase [isomerizing] 1, gene Gfpt1, UniProt P47856, EC 2.6.1.16
  D-fructose 6-phosphate + L-glutamine => D-glucosamine 6-phosphate + L-glutamate [RHEA:13237]
  Function: Rate-limiting enzyme of the hexosamine biosynthetic pathway (HBP) that catalyzes the formation of glucosamine-6-phosphate from fructose-6-phosphate and glutamine, thereby controlling the flux of glucose into this pathway (PubMed:23395176). Inhibited by UDP-N-acetylglucosamine (UDP-GlcNAc) through a feedback loop (PubMed:32019926). Fine-tunes the metabolic fluctuations of UDP-GlcNAc and its impacts on hyaluronan synthesis during tissue remodeling (By similarity). Via control of the HPB, regulates the availability of precursors for N- and O-linked protein glycosylation and modulates peripheral clock oscillation (PubMed:23395176).
  Evidence for the pathway: experimental (PMID:32019926)
Step 1 of 1: Glutamine--fructose-6-phosphate aminotransferase [isomerizing] 2, gene Gfpt2, UniProt Q9Z2Z9, EC 2.6.1.16
  D-fructose 6-phosphate + L-glutamine = D-glucosamine 6-phosphate + L-glutamate [RHEA:13237]
  Function: Controls the flux of glucose into the hexosamine pathway. Most likely involved in regulating the availability of precursors for N- and O-linked glycosylation of proteins.
  Evidence for the pathway: by similarity
Step 1 of 1: Glucosamine-6-phosphate deaminase 1, gene Gnpda1, UniProt O88958, EC 3.5.99.6
  alpha-D-glucosamine 6-phosphate + H2O <=> beta-D-fructose 6-phosphate + NH4(+) [RHEA:12172]
  Regulation: Allosterically activated by N-acetylglucosamine-6-phosphate (GlcNAc6P).
  Location: Cytoplasm
  Function: Catalyzes the reversible conversion of alpha-D-glucosamine 6-phosphate (GlcN-6P) into beta-D-fructose 6-phosphate (Fru-6P) and ammonium ion, a regulatory reaction step in de novo uridine diphosphate-N-acetyl-alpha-D-glucosamine (UDP-GlcNAc) biosynthesis via hexosamine pathway. Deamination is coupled to aldo-keto isomerization mediating the metabolic flux from UDP-GlcNAc toward Fru-6P. At high ammonium level can drive amination and isomerization of Fru-6P toward hexosamines and UDP-GlcNAc synthesis (By similarity). Has a role in fine tuning the metabolic fluctuations of cytosolic UDP-GlcNAc and their effects on hyaluronan synthesis that occur during tissue remodeling (By similarity). Seems to trigger calcium oscillations in mammalian eggs. These oscillations serve as the essential trigger for egg activation and early development of the embryo (By similarity).
  Evidence for the pathway: by similarity
Step 1 of 1: Glucosamine-6-phosphate deaminase 2, gene Gnpda2, UniProt Q9CRC9, EC 3.5.99.6
  alpha-D-glucosamine 6-phosphate + H2O <=> beta-D-fructose 6-phosphate + NH4(+) [RHEA:12172]
  Regulation: Allosterically activated by N-acetylglucosamine-6-phosphate (GlcNAc6P).
  Location: Cytoplasm
  Evidence for the pathway: by similarity
